FAT1, long-chain fatty acid transporter FAT1 (Saccharomyces cerevisiae S288c)

Lipid-related gene in the LIPID MAPS Proteome Database (LMP006877). Gene ID 852329. UniProt P38225.

Synonyms: -
Function: May be involved in long-chain fatty acids uptake, and thus may play a pivotal role in regulating their accessibility prior to metabolic utilization. May play an important role in uptake of these hydrophobic compounds under conditions where fatty acid synthesis is compromised.
Similarity: Belongs to the ATP-dependent AMP-binding enzyme family
Similarity: Belongs to the ATP-dependent AMP-binding enzyme family. {ECO:0000305}.
Subcellular Location: Membrane {ECO:0000305}; Multi-pass membrane protein {ECO:0000305}.
Subcellular Location: Membrane ; Multi-pass membrane protein .
BioCyc pathways: fatty acid beta-oxidation (peroxisome); fatty acid oxidation (non-cyclic)
Reactome pathways: Fatty acid, triacylglycerol, and ketone body metabolism; Metabolism; Metabolism of lipids and lipoproteins; PPARA activates gene expression; Regulation of lipid metabolism by Peroxisome proliferator-activated receptor alpha (PPARalpha); SLC-mediated transmembrane transport; Transmembrane transport of small molecules; Transport of fatty acids; Transport of vitamins, nucleosides, and related molecules
GO function: long-chain fatty acid transporter activity (IMP); very long-chain fatty acid-CoA ligase activity (IMP)
GO process: long-chain fatty acid transport (IMP); very long-chain fatty acid metabolic process (IMP)
GO component: endoplasmic reticulum (IDA); integral component of membrane (IEA); intrinsic component of the cytoplasmic side of the plasma membrane (IDA); lipid particle (IDA); peroxisome (IMP)
Domains: AMP-binding, conserved site; AMP-dependent synthetase/ligase